USP5 participates in immune regulation through a variety of signaling pathways
Unraveling the Immune Regulatory Functions of USP5: Implications for Disease Therapy. Jinyi Gu, et al. Biomolecules. 2024 Jun;14(6). PMC11201890, F2

USP5 participates in immune regulation through a variety of signaling pathways. (A): knockdown of USP5, which allows the competitive binding of accumulated unanchored polyubiquitin and inhibits proteasomal recognition sites on P53, thereby inhibiting the proteasomal-mediated degradation of p53 and increasing its transcriptional activity to negatively regulate p53-related pathways. (B): Smurf1 interacts with USP5, promotes the degradation of USP5 through the ubiquitin protease pathway, and reduces the protein expression of USP5, thereby inhibiting the production of TNF-α. On the other hand, USP5 physically interacts with Smurf1 and inhibits the expression of IFN-activated antiviral genes by decreasing the level of polyubiquitination of Smurf1 and enhancing the stability and turnover capacity of Smurf1. (C): USP5 bridges STUB1 to RIG-I and promotes the formation of the K48-linked ubiquitin chains on RIG-I, thus facilitating the degradation of RIG-I and inhibiting type I IFN signaling. (D): USP5 selectively promotes K48-linked NLRP3 polyubiquitination by recruiting the E3 ligases MARCHF7 and mediates its degradation via the autophagy lysosome pathway. (E): USP5 enhances the stability of MLL5, HIF2α, β-catenin, FoxM1, PD-L1, and other proteins via deubiquitination. (F): On the one hand, USP5 interacts with IKKβ and prevents IKKβ ubiquitination, which in turn inhibits the NF-κB signaling pathway; on the other hand, USP5 promotes the NF-κB signaling pathway by deubiquitinating TRAF6. Created using Figdraw.com (https://www.figdraw.com, accessed on 8 June 2004)

Text mining of the figure suggests these Homo sapiens genes: USP5, FOXM1, CTNNB1, NLRP3, TRAF6
